Pathway: riboflavin biosynthesis
Organism: Chloroflexus aurantiacus (strain ATCC 29364 / DSM 637 / Y-400-fl)

Class: Cofactor biosynthesis

Sub-pathway: riboflavin from 2-hydroxy-3-oxobutyl phosphate and 5-amino-6-(D-ribitylamino)uracil
Step 1 of 2: 6,7-dimethyl-8-ribityllumazine synthase, gene ribH (Chy400_2373), UniProt B9LIH3, EC 2.5.1.78
  (2S)-2-hydroxy-3-oxobutyl phosphate + 5-amino-6-(D-ribitylamino)uracil = 6,7-dimethyl-8-(1-D-ribityl)lumazine + phosphate + 2 H2O + H(+) [RHEA:26152]
  Function: Catalyzes the formation of 6,7-dimethyl-8-ribityllumazine by condensation of 5-amino-6-(D-ribitylamino)uracil with 3,4-dihydroxy-2-butanone 4-phosphate. This is the penultimate step in the biosynthesis of riboflavin.
  Evidence for the pathway: by sequence model
